Transcription factor: Nkx2-5 (NK2 homeobox 5)
Species: Mus musculus
Database: TRRUST v2
Content: regulatory links found by sentence-based text mining and checked by hand

Activated targets (12):
- Adora1 (adenosine A1 receptor): PMID 10318839
- Etv2 (ets variant 2): PMID 19129488
- Id2 (inhibitor of DNA binding 2): PMID 17559079, 17604724
- Ifi204 (interferon activated gene 204): PMID 16556596
- Lrrc10 (leucine rich repeat containing 10): PMID 23751912
- Mov10l1 (Mov10 like RISC complex RNA helicase 1): PMID 12754203
- Myocd (myocardin): PMID 21402709, 24133205
- Nppa (natriuretic peptide type A): PMID 10075728, 11572777, 10021345
- Pitx2 (paired-like homeodomain transcription factor 2): PMID 16556915
- Tbx5 (T-box 5): PMID 19586889
- Tll1 (tolloid-like): PMID 19366374
- Tlx2 (T cell leukemia, homeobox 2): PMID 11455387

Repressed targets (1):
- Fgf10 (fibroblast growth factor 10): PMID 23093675

Targets, direction not stated (12):
- Calr (calreticulin): PMID 18765291
- Csl (citrate synthase like): PMID 11381084
- Gjc1 (gap junction protein, gamma 1): PMID 15850572
- Hand1 (heart and neural crest derivatives expressed 1): PMID 10021345
- Hexim1 (hexamethylene bis-acetamide inducible 1): PMID 12119119
- Jarid2 (jumonji and AT-rich interaction domain containing 2): PMID 20549724
- Mef2c (myocyte enhancer factor 2C): PMID 10021345
- Msx2 (msh homeobox 2): PMID 10021345
- Mycn (Mycn proto-oncogene, bHLH transcription factor): PMID 10021345
- Myl2 (myosin, light polypeptide 2, regulatory, cardiac, slow): PMID 10021345
- Nppb (natriuretic peptide type B): PMID 10021345
- Trp53 (transformation related protein 53): PMID 25677450
